MNXR165121: tubulin-glutamate carboxypeptidase

Reaction: L-glutamate (MNXM741173) + a Delta3-tubulin (MNXM743861) = a Delta2-tubulin (MNXM743860) + H2O (WATER)
Mass and charge balanced.
EC numbers: 3.4.17.24 (tubulin-glutamate carboxypeptidase)

The same reaction in each source database:
- MetaCyc RXN-20874: a Delta2-tubulin + H2O => a Delta3-tubulin + L-glutamate
